SynGO synapse annotation of Ap2s1
Organism: Mus musculus
Type: Gene Ontology causal activity model
Rationale: The Table.S12 (tab 'other fractions') shows AP-2 complex subunit sigma; AP2S1 in multiple fractions. The maximum amount was found in the SJ fractions which is a 'synaptic junction' fraction. Term 'synapse' was selected accordingly.. Experimental description: "juvenile mouse hippocampus"

Annotated activities:
1. activity of Ap2s1 [cell fractionation, mass spectrometry: PMID 25211037]
   occurs in: synapse (part of hippocampal formation) [PMID 25211037]

Gene products: Ap2s1